A glycan

Properties:
* Mass: 1787.7
* Composition: (Gal)2 (GlcNAc)4 (LFuc)1 (Man)3

Name of this glycan: (Gal)2 (GlcNAc)4 (LFuc)1 (Man)3
KEGG glycan G04659

Cross-references:
* CCSD
* GlyTouCan: G80637VS
* JCGGDB: JCGG-STR011111
